Reaction: 3'-Phosphoadenylyl sulfate + Chitobiose <-> Adenosine 3',5'-bisphosphate + Chitobiose 6-sulfate (SABIO-RK)

Rhizobium meliloti: Sulfotransferases (EC 2.8.2). Source: Observation of a hybrid random ping-pong mechanism of catalysis for NodST: a mass spectrometry approach (PMID 15044725).
  3'-Phosphoadenylyl sulfate + Chitobiose => Chitobiose 6-sulfate + Adenosine 3',5'-bisphosphate; rate law Noncompetitive product inhibition; pH 8, 22 °C; Ki(Adenosine 3',5'-bisphosphate) 5.9e-06 ± 1.1e-06 M, concentration(Adenosine 3',5'-bisphosphate) 0 to 7e-06 M, concentration(Chitobiose) 0.0001 to 0.0006 M, concentration(3'-Phosphoadenylyl sulfate) 2.5e-05 M